PDAP1: innate immunity interactions
Curated in InnateDB. Organism: Homo sapiens.

- APP physically associates with PDAP1 (physical association). protein array, PMID 21832049